Reaction: guanosine(10) in tRNA (MNXM1090060) + S-adenosyl-L-methionine (MNXM1363767) = N(2)-methylguanosine(10) in tRNA (MNXM1090061) + S-adenosyl-L-homocysteine (MNXM1102167)
Not balanced or not checked.

The same reaction in each source database:
- Rhea: guanosine(10) in tRNA + S-adenosyl-L-methionine = N(2)-methylguanosine(10) in tRNA + S-adenosyl-L-homocysteine + H(+)

Names: tRNA (guanine(10)-N(2))-methyltransferase
EC numbers: 2.1.1.214 (tRNA (guanine(10)-N(2))-methyltransferase)
Source identifiers: Rhea 43128
MetaNetX MNXR168274
